Complex: Respiratory chain complex I, mitochondrial
Species: Bos taurus
Database: CORUM
Description: Complex I is the first multiprotein complex of the OXPHOS system and participates in the formation of a proton gradient across the inner mitochondrial membrane coupled to transfer of electrons from NADH to ubiquinone.
Synonyms: NADH dehydrogenase (EC 1.6.5.3)
Functions: hydrogen transport; respiratory electron transport chain; mitochondrial inner membrane; oxidative phosphorylation; aerobic respiration
Cell line: heart muscle
Purification: reverse phase chromatography
Reference: PMID 12381726

Subunits (45):
- NDUFS3 (NADH:ubiquinone oxidoreductase core subunit S3): NADH dehydrogenase [ubiquinone] iron-sulfur protein 3, mitochondrial
- NDUFA13 (NADH:ubiquinone oxidoreductase subunit A13): NADH dehydrogenase [ubiquinone] 1 alpha subcomplex subunit 13
- COXFA4 (cytochrome c oxidase associated subunit FA4): Cytochrome c oxidase subunit NDUFA4
- NDUFB11 (NADH:ubiquinone oxidoreductase subunit B11): NADH dehydrogenase [ubiquinone] 1 beta subcomplex subunit 11, mitochondrial
- NDUFA5 (NADH:ubiquinone oxidoreductase subunit A5): NADH dehydrogenase [ubiquinone] 1 alpha subcomplex subunit 5
- ND2 (NADH dehydrogenase subunit 2): NADH-ubiquinone oxidoreductase chain 2
- NDUFAB1 (NADH:ubiquinone oxidoreductase subunit AB1): Acyl carrier protein, mitochondrial
- NDUFB3 (NADH:ubiquinone oxidoreductase subunit B3): NADH dehydrogenase [ubiquinone] 1 beta subcomplex subunit 3
- ND4L (NADH dehydrogenase subunit 4L): NADH-ubiquinone oxidoreductase chain 4L
- NDUFA6 (NADH:ubiquinone oxidoreductase subunit A6): NADH dehydrogenase [ubiquinone] 1 alpha subcomplex subunit 6
- ND3 (NADH dehydrogenase subunit 3): NADH-ubiquinone oxidoreductase chain 3
- NDUFA2 (NADH:ubiquinone oxidoreductase subunit A2): NADH dehydrogenase [ubiquinone] 1 alpha subcomplex subunit 2
- NDUFB8 (NADH:ubiquinone oxidoreductase subunit B8): NADH dehydrogenase [ubiquinone] 1 beta subcomplex subunit 8, mitochondrial
- NDUFA8 (NADH:ubiquinone oxidoreductase subunit A8): NADH dehydrogenase [ubiquinone] 1 alpha subcomplex subunit 8
- NDUFB6 (NADH:ubiquinone oxidoreductase subunit B6): NADH dehydrogenase [ubiquinone] 1 beta subcomplex subunit 6
- NDUFA11 (NADH:ubiquinone oxidoreductase subunit A11): NADH dehydrogenase [ubiquinone] 1 alpha subcomplex subunit 11
- NDUFC2 (NADH:ubiquinone oxidoreductase subunit C2): NADH dehydrogenase [ubiquinone] 1 subunit C2
- NDUFC1 (NADH:ubiquinone oxidoreductase subunit C1): NADH dehydrogenase [ubiquinone] 1 subunit C1, mitochondrial
- NDUFV3 (NADH:ubiquinone oxidoreductase subunit V3): NADH dehydrogenase [ubiquinone] flavoprotein 3, mitochondrial
- NDUFA9 (NADH:ubiquinone oxidoreductase subunit A9): NADH dehydrogenase [ubiquinone] 1 alpha subcomplex subunit 9, mitochondrial
- NDUFB5 (NADH:ubiquinone oxidoreductase subunit B5): NADH dehydrogenase [ubiquinone] 1 beta subcomplex subunit 5, mitochondrial
- NDUFA12 (NADH:ubiquinone oxidoreductase subunit A12): NADH dehydrogenase [ubiquinone] 1 alpha subcomplex subunit 12
- NDUFS5 (NADH:ubiquinone oxidoreductase subunit S5): NADH dehydrogenase [ubiquinone] iron-sulfur protein 5
- NDUFA3 (NADH:ubiquinone oxidoreductase subunit A3): NADH dehydrogenase [ubiquinone] 1 alpha subcomplex subunit 3
- NDUFS6 (NADH:ubiquinone oxidoreductase subunit S6): NADH dehydrogenase [ubiquinone] iron-sulfur protein 6, mitochondrial
- NDUFS1 (NADH:ubiquinone oxidoreductase core subunit S1): NADH-ubiquinone oxidoreductase 75 kDa subunit, mitochondrial
- NDUFB4 (NADH:ubiquinone oxidoreductase subunit B4): NADH dehydrogenase [ubiquinone] 1 beta subcomplex subunit 4
- ND6 (NADH dehydrogenase subunit 6): NADH-ubiquinone oxidoreductase chain 6
- NDUFB1 (NADH:ubiquinone oxidoreductase subunit B1): NADH dehydrogenase [ubiquinone] 1 beta subcomplex subunit 1
- ND4 (NADH dehydrogenase subunit 4): NADH-ubiquinone oxidoreductase chain 4
- NDUFA7 (NADH:ubiquinone oxidoreductase subunit A7): NADH dehydrogenase [ubiquinone] 1 alpha subcomplex subunit 7
- MT-ND1: NADH-ubiquinone oxidoreductase chain 1
- NDUFB7 (NADH:ubiquinone oxidoreductase subunit B7): NADH dehydrogenase [ubiquinone] 1 beta subcomplex subunit 7
- NDUFA1 (NADH:ubiquinone oxidoreductase subunit A1): NADH dehydrogenase [ubiquinone] 1 alpha subcomplex subunit 1
- NDUFS4 (NADH:ubiquinone oxidoreductase subunit S4): NADH dehydrogenase [ubiquinone] iron-sulfur protein 4, mitochondrial
- NDUFV1 (NADH:ubiquinone oxidoreductase core subunit V1): NADH dehydrogenase [ubiquinone] flavoprotein 1, mitochondrial
- MT-ND5: NADH-ubiquinone oxidoreductase chain 5
- NDUFS2 (NADH:ubiquinone oxidoreductase core subunit S2): NADH dehydrogenase [ubiquinone] iron-sulfur protein 2, mitochondrial
- NDUFA10 (NADH:ubiquinone oxidoreductase subunit A10): NADH dehydrogenase [ubiquinone] 1 alpha subcomplex subunit 10, mitochondrial
- NDUFB2 (NADH:ubiquinone oxidoreductase subunit B2): NADH dehydrogenase [ubiquinone] 1 beta subcomplex subunit 2, mitochondrial
- NDUFB9 (NADH:ubiquinone oxidoreductase subunit B9): NADH dehydrogenase [ubiquinone] 1 beta subcomplex subunit 9
- NDUFS7 (NADH:ubiquinone oxidoreductase core subunit S7): NADH dehydrogenase [ubiquinone] iron-sulfur protein 7, mitochondrial
- NDUFV2 (NADH:ubiquinone oxidoreductase core subunit V2): NADH dehydrogenase [ubiquinone] flavoprotein 2, mitochondrial
- NDUFS8 (NADH:ubiquinone oxidoreductase core subunit S8): NADH dehydrogenase [ubiquinone] iron-sulfur protein 8, mitochondrial
- NDUFB10 (NADH:ubiquinone oxidoreductase subunit B10): NADH dehydrogenase [ubiquinone] 1 beta subcomplex subunit 10
